Role of YAP/TAZ in Cell Lineage Fate Determination and Related Signaling Pathways
Role of YAP/TAZ in Cell Lineage Fate Determination and Related Signaling Pathways. Boon C. Heng, et al. Front Cell Dev Biol. 2020;8:735. PMC7406690, F2

In mammals, the core Hippo signaling pathway is a kinase cascade composed of MST1/2, LATS1/2, SAV1, MOB1A/B, YAP/TAZ, the 14-3-3 protein that binds only to phosphorylated YAP/TAZ, and the TEAD transcription factors (TEAD1-4) that activates transcription of specific target genes upon binding to unphosphorylated YAP/TAZ. Activation of the core Hippo signaling cascade occurs through phosphorylation of either MST1/2 or LATS1/2 by various upstream signaling mechanisms that may involve various cytosolic signaling molecules (i.e., PP2A, TAOK1/2/3, MAPK, AMPK, and PTPN14), Adherens junctions (AJs), Tight junctions (TJs), Focal adhesions (FAs), Receptor tyrosine kinases (RTKs), Membrane polarity complexes (i.e., Crumbs, Scribble, aPKC-PAR) G-protein coupled receptors (GPCRs), and Spectrin cytoskeleton. Phosphorylation of YAP/TAZ inhibits nuclear translocation, and ultimately leads to proteasomal degradation via further phosphorylation of YAP/TAZ by casein kinase 1δ/1ε and ubiquitination by the SCF β-TRCP E3 ubiquitin ligase. By contrast, when the core Hippo signaling cascade is not activated, YAP/TAZ remain unphosphorylated and are translocated to the cell nuclei where they bind to TEAD transcription factors (TEAD1-4) and subsequently activate transcription of specific target genes that are involved in diverse cellular functions. Within the cell nuclei, VGLL4 can repress target gene expression by acting as a competitive inhibitor of YAP/TAZ binding to TEAD transcription factors.

Automatic matches of the figure's words to Homo sapiens gene names (unchecked): MST1, TAOK2, TAOK3, TAOK1, PTPN14, MOB1A, MOB1B, LATS1, LATS2, VGLL4, TEAD1, TEAD2, TEAD4, TEAD3
